The role of the Nrd1-Nab3-Sen1 (NNS) pathway in regulating the transcriptome
A global function for transcription factors in assisting RNA polymerase II termination. Kevin Roy, et al. Transcription. 2018;9(1):41-46. PMC5791854, Figure 1

The role of the Nrd1-Nab3-Sen1 (NNS) pathway in regulating the transcriptome. (A) Overall, ORF transcripts (ORF-Ts) in yeast are statistically under-enriched for NNS motifs, in particular the extended Nab3 motif UCUUG. The presence of NNS motifs on the antisense strand promotes early termination of antisense cryptic transcription (green Pol II) to minimize transcriptional interference on the ORF-T promoter. NNS-terminated transcripts are degraded by the combined action of TRAMP and the nuclear exosome (orange PacMan). (B) Medium and high levels of NNS motifs promote the release of Pol II paused at general regulatory factor (GRF) binding sites by roadblock-dependent, punctuated NNS termination (top panel). In the absence of GRFs, medium levels of NNS signals result in inefficient and diffuse termination by the NNS pathway (bottom panel).
